SORL1, sortilin-related receptor, L(DLR class) A repeats containing (Homo sapiens)
============================================================

Lipid-related gene in the LIPID MAPS Proteome Database (LMP006687). Gene ID 6653. UniProt Q92673.

Synonyms: C11orf32; LR11; LRP9; SORLA; SorLA-1; gp250
Map Location: 11q23.2-q24.2
Summary: This gene encodes a mosaic protein that belongs to at least two families: the vacuolar protein sorting 10 (VPS10) domain-containing receptor family, and the low density lipoprotein receptor (LDLR) family. The encoded protein also contains fibronectin type III repeats and an epidermal growth factor repeat. The encoded protein is translated as a preproprotein and likely plays roles in endocytosis and sorting. There may be an association between expression of this locus and Alzheimer's Disease.[provided by RefSeq, Sep 2010]
Disease: Alzheimer disease (AD) [MIM
Function: Likely to be a multifunctional endocytic receptor, that may be implicated in the uptake of lipoproteins and of proteases. Binds LDL, the major cholesterol-carrying lipoprotein of plasma, and transports it into cells by endocytosis. Binds the receptor- associated protein (RAP). Could play a role in cell-cell interaction. Involved in APP trafficking to and from the Golgi apparatus. It probably acts as a sorting receptor that protects APP from trafficking to late endosome and from processing into amyloid beta, thereby reducing the burden of amyloidogenic peptide formation. Involved in the regulation of smooth muscle cells migration, probably through PLAUR binding and decreased internalization. {ECO
Ptm: The propeptide removed in the N-terminus may be cleaved by furin or homologous proteases.
Similarity: Belongs to the VPS10-related sortilin family. SORL1 subfamily.
Similarity: Contains 11 LDL-receptor class A domains.
Similarity: Contains 1 EGF-like domain.
Similarity: Contains 5 BNR repeats.
Similarity: Contains 5 LDL-receptor class B repeats.
Similarity: Contains 6 fibronectin type-III domains.
Subcellular Location: Membrane ; Single-pass type I membrane protein . Golgi apparatus. Endosome. Secreted.
Subunit: Interacts with GGA1 and ROCK2. Interacts with PLAUR. Interacts with APP. {ECO
Tissue Specificity: Expressed mainly in brain, where it is most abundant in the cerebellum, cerebral cortex and the occipital pole; low expression in the putamen and the thalamus. Expression is significantly reduced in the frontal cortex of patients suffering from Alzheimer disease. According to PubMed:9157966, found in spinal cord, testis, liver, kidney and pancreas with detectable levels in placenta, lung and heart. According to PubMed:8940146, expressed in the prostate, ovary, thyroid and spleen, but not found in kidney, liver, lung, skeletal muscle, bone marrow and adrenals.
GO function: ADP-ribosylation factor binding (IPI); beta-amyloid binding (IDA); low-density lipoprotein particle binding (IPI); transmembrane signaling receptor activity (TAS)
GO process: cell death (IEA); cell migration (IEA); cell proliferation (IEA); cholesterol metabolic process (IEA); lipid transport (IEA); negative regulation of aspartic-type endopeptidase activity involved in amyloid precursor protein catabolic process (IDA); negative regulation of beta-amyloid formation (IDA); negative regulation of MAP kinase activity (ISS); negative regulation of metalloendopeptidase activity involved in amyloid precursor protein catabolic process (IMP); negative regulation of neurofibrillary tangle assembly (ISS); negative regulation of neurogenesis (ISS); negative regulation of neuron death (ISS); negative regulation of protein binding (IDA); negative regulation of protein oligomerization (IMP); negative regulation of tau-protein kinase activity (ISS); positive regulation of choline O-acetyltransferase activity (ISS); positive regulation of early endosome to recycling endosome transport (IMP); positive regulation of endocytic recycling (IMP); positive regulation of ER to Golgi vesicle-mediated transport (IMP); positive regulation of protein catabolic process (IDA); positive regulation of protein exit from endoplasmic reticulum (IMP); positive regulation of protein localization to early endosome (IMP); post-Golgi vesicle-mediated transport (IDA); protein maturation (IDA); protein retention in Golgi apparatus (IDA); protein targeting (IMP); protein targeting to Golgi (IDA); protein targeting to lysosome (IDA); receptor-mediated endocytosis (TAS); regulation of smooth muscle cell migration (IDA); signal transduction (TAS)
GO component: early endosome (IDA); endoplasmic reticulum (IDA); endosome (IDA); extracellular space (IDA); extracellular vesicular exosome (IDA); Golgi apparatus (IDA); Golgi cisterna (IDA); integral component of plasma membrane (TAS); low-density lipoprotein particle (IEA); membrane (IDA); multivesicular body (IEA); neuronal cell body (IEA); nuclear envelope lumen (IDA); recycling endosome (IMP); trans-Golgi network (IDA)
Domains: Epidermal growth factor-like domain; Fibronectin type III; Immunoglobulin-like fold; LDLR class B repeat; Low-density lipoprotein (LDL) receptor class A repeat; Low-density lipoprotein (LDL) receptor class A, conserved site; Six-bladed beta-propeller, TolB-like; VPS10